Cisplatin
Caenorhabditis elegans, Comparative Toxicogenomics Database, MeSH D002945

Cisplatin results in increased expression of mRNA:
- acs-2, asp-14, bath-36, C02D5.4, C14A6.8, C16C8.14, C16C8.4, C17H12.6, C18H9.6, C24H12.2, C32H11.3, C32H11.4, C35B1.5, C39F7.5, C47E8.3, C49F5.6, C49G7.12, catp-3, cdr-1, cdr-4, ced-13, cld-1, clec-143, clec-3, clec-66, clec-74, cnc-11, comt-4, cyp-35C1, dod-17, dod-24, E03H4.8, egl-1, F01D5.2, F01D5.3, F17B5.8, F17C11.15, F35E12.6, F39B2.14, F39B2.3, F46C3.7, F55G11.2, F55G11.6, F56A4.2, F56D5.3, fbxa-163, fbxa-2, fbxa-217, fbxa-95, gst-10, gst-12, gst-13, gst-30, gst-38, gst-39, gst-4, gst-5, gst-6, gst-7, irg-1, irg-5, irg-6, linc-72, lipl-3, M162.9, math-43, mbug-1, mul-1, npr-41, pgp-5, R09E10.2, sdz-8, T01D3.6, ugt-31, ugt-48, W06H8.12, W06H8.2, Y37H2A.18, Y37H2A.7, Y47G7B.2, Y51B9A.8, Y54G2A.48, Y7A5A.10 (PMID 29752286)

Cisplatin results in decreased expression of mRNA:
- argk-1, C04G2.3, C13A2.12, C17H12.8, C43D7.7, catp-4, clc-19, clec-123, clec-5, clec-60, cpr-4, cpr-5, drd-50, elo-2, F07C6.6, F09C8.1, F17E9.5, F36G9.15, F43D9.8, F46A8.9, F53G12.9, gmd-2, gsp-4, ilys-5, K07C5.10, lys-4, M03E7.3, M110.8, msd-2, msp-10, msp-113, msp-142, msp-152, msp-19, msp-3, msp-33, msp-36, msp-38, msp-40, msp-45, msp-49, msp-50, msp-51, msp-53, msp-55, msp-56, msp-57, msp-59, msp-64, msp-65, msp-76, msp-77, msp-78, msp-81, nspb-8, nsph-3.1, nsph-3.2, ptp-5.1, spch-1, ssp-10, sss-1, sst-20, T13F2.9, T16A9.5, T27E7.1, ttbk-2.1, ugt-53, W03D8.9, W03F9.4, Y1A5A.1, Y24D9A.9, Y43F8A.2, Y57G11A.2, Y57G11A.5, Y59E9AR.1, Y60A9.3, Y69E1A.1, ZK637.18 (PMID 29752286)

Cisplatin results in increased expression of protein:
- ced-13, egl-1, gst-4 (PMID 29752286)

Cisplatin results in increased activity of protein:
- daf-16, skn-1 (PMID 29752286)

Interactions in context:
- ASNA-1 gene mutant form results in increased susceptibility to Cisplatin (PMID 20966125)
- ASNA-1 protein affects the susceptibility to Cisplatin (PMID 20966125)
- CED-13 gene mutant form results in increased susceptibility to Cisplatin (PMID 29752286)
- CEP-1 gene mutant form inhibits the reaction [Cisplatin results in increased expression of EGL-1 protein] (PMID 29752286)
- EAT-3 gene mutant form results in increased susceptibility to Cisplatin (PMID 28602540)
- TRXR-1 gene mutant form inhibits the reaction [Cisplatin results in increased expression of EGL-1 protein] (PMID 29752286)
- FZO-1 gene mutant form results in increased susceptibility to Cisplatin (PMID 28602540)
- Cisplatin promotes the reaction [SKN-1 protein results in increased expression of GST-4 protein] (PMID 29752286)
- POLH-1 protein results in decreased susceptibility to Cisplatin (PMID 22761594)
- TRXR-1 gene mutant form results in decreased susceptibility to Cisplatin (PMID 29752286)

Effects on cell and tissue processes:
- Cisplatin results in increased DNA modification, in Tissues (PMID 29752286)
- [Cisplatin results in increased DNA modification] which results in increased chemical synthesis of cisplatin-DNA adduct, in Tissues (PMID 29752286)
- Cisplatin results in decreased fertilization, in Ovum (PMID 29752286)
- Cisplatin results in increased negative regulation of brood size, in Genitalia (PMID 29752286)
- TRXR-1 gene mutant form inhibits the reaction [Cisplatin results in increased negative regulation of brood size], in Genitalia (PMID 29752286)
- Cisplatin results in increased negative regulation of germ cell proliferation, in Germ Cells (PMID 29752286)
- CED-13 gene mutant form promotes the reaction [Cisplatin results in increased negative regulation of multicellular organism growth], in Animal Structures (PMID 29752286)
- CED-3 gene mutant form promotes the reaction [Cisplatin results in increased negative regulation of multicellular organism growth], in Animal Structures (PMID 29752286)
- CEP-1 gene mutant form promotes the reaction [Cisplatin results in increased negative regulation of multicellular organism growth], in Animal Structures (PMID 29752286)
- Cisplatin results in increased negative regulation of multicellular organism growth, in Animal Structures (PMID 29752286)
- DAF-16 gene mutant form inhibits the reaction [TRXR-1 gene mutant form inhibits the reaction [Cisplatin results in increased negative regulation of multicellular organism growth]], in Animal Structures (PMID 29752286)
- DAF-16 gene mutant form promotes the reaction [Cisplatin results in increased negative regulation of multicellular organism growth], in Animal Structures (PMID 29752286)
- DAF-2 gene mutant form inhibits the reaction [Cisplatin results in increased negative regulation of multicellular organism growth], in Animal Structures (PMID 29752286)
- POLH-1 gene mutant form promotes the reaction [Cisplatin results in increased negative regulation of multicellular organism growth], in Animal Structures (PMID 29752286)
- TRXR-1 gene mutant form inhibits the reaction [Cisplatin results in increased negative regulation of multicellular organism growth], in Animal Structures (PMID 29752286)
- Cisplatin results in increased positive regulation of protein import into nucleus, in Cells (PMID 29752286)
- [Cisplatin results in increased positive regulation of protein import into nucleus] which affects the localization of DAF-16 protein, in Cells (PMID 29752286)
- Cisplatin results in increased response to stress, in Animal Structures (PMID 29752286)
- Cisplatin results in decreased spermatogenesis, in Germ Cells (PMID 29752286)
